Roles of ALK in the pathogenesis of ALK+ anaplastic large cell lymphoma (ALCL)
Research progresses in the pathogenesis of anaplastic large cell lymphoma. Xiao-Lan Shi, et al. Chin J Cancer. 2011 Jun;30(6):392-399. PMC4013413, Figure 2

After spontaneous oligomerizaton or induction by cytoplasmic factors, the activation of chimeric ALK triggers transforming events, such as proliferation and apoptosis inhibition, cellular immunophenotyping (CD30 upregulation), and abnormal morphological changes (anaplasia), migration and invasion. Following ALK activation, the recruitment of IRS-1, Src, and Shc and the subsequent stimulation of Shp2-Grb2/SOS, Shp2-Src, and PLCγ-DAG/IP3-PKC could synergistically activate the RAS-Erk pathway, up-regulating the expression of cyclin A and cyclin D, and down-regulating the expression of p21, which could also be a target of the JUK-Jun-AP1 pathway triggered by ALK activation. In addition, the PI3K-PIP3-Akt and Jak3-STAT3 pathways also could be triggered by the activation of ALK. As a result, cyclin D expression would be abnormally regulated, the expression of Bcl2/Bcl-XL, Bim, MCL1, survivin would be up-regulated, whereas the expression of p27 and Bad would be down-regulated. Consequently, these abnormally regulated cell cycle- and apoptosis-related molecules could stimulate cell proliferation and inhibit apoptosis. Moreover, Ras-Erk and PI3K-PIP3-Akt activation could target mTOR to stimulate certain translation-associated factors (such as p70S6K, S6RP, and elF4EBP1) and enhance cell proliferation. Stimulating the Ras-Erk and Jak3/STAT3 pathways could induce JunB phosphorylation and AP1 up-regulation, and STAT3 dimerization in the nucleus, respectively. As a result, the transcriptional activity of CD30 gene would increase. The simulation of Src, Shp2, p130Cas, and Vav-Rac1 could be induced by ALK activation. As a consequence, cytoskeletal arrangement and dynamics would be abnormally regulated, inducing changes in morphology (anaplasia) and transformation (migration and invasion). Green arrows represent activation or up-regulation; red semi-bars represent inhibition or down-regulation.

Automatic matches of the figure's words to Homo sapiens gene names (unchecked): SRC, IRS1, JAK3, JUNB, STAT3, GRB2, MTOR, MCL1, BAD, ALK, SNAPIN
